Pathway figure: Starch, cellulose, hemicellulose, and glycogen degradation pathways of Achatina fulica were reconstructed from our bioinformatic analysis to perform metabolic pathway prediction on the basis of the giant snail genome
Paper: Understanding Snail Mucus Biosynthesis and Shell Biomineralisation through Genomic Data Mining of the Reconstructed Carbohydrate and Glycan Metabolic Pathways of the Giant African Snail (Achatina fulica). Pornpavee Nualnisachol, et al. Biology (Basel). 2023 Jun;12(6). PMC10295696, F4
Candidate Homo sapiens genes, from OCR of the figure and alias matching: POR, VDAC2, OLFM1, COL25A1, GBE1, GYS1, GYS2, VCAN, CEL

Caption: Starch, cellulose, hemicellulose, and glycogen degradation pathways of Achatina fulica were reconstructed from our bioinformatic analysis to perform metabolic pathway prediction on the basis of the giant snail genome. The pathways include enzyme names in abbreviation, metabolite intermediates with some structural representation, and arrows determining the reaction direction. Polysaccharide degradation, glycolysis, gluconeogenesis, and pentose phosphate pathways were represented by brown, green, pale pink, and bright pink arrows. Asterisks (*) indicate the enzymes with high copy numbers
